Data on one enzyme class from the literature (BRENDA) (part 11 of 19)
Reaction: a D-amino acid + H2O + O2 = a 2-oxo carboxylate + NH3 + H2O2

KM (continued):
- 43 mM for D-alanine; Trigonopsis variabilis [Pollegioni 1993b]
- 43 mM for D-Asp (at pH 8.0 and 37°C); Sus scrofa [Liu 2017]
- 43.11 mM for L-Ala (at pH 9.8 and 37°C); Sus scrofa [Liu 2017]
- 44 mM for D-Ala (mutant enzyme E220D/Y224G); Sus scrofa [Setoyama 2006]
- 45 mM for L-Asp (at pH 8.0 and 37°C); Sus scrofa [Liu 2017]
- 45.8 mM for D-Ala (pH 8.5, 25°C, mutant enzyme M213R/Y238R); Rhodotorula toruloides [Sacchi 2002]
- 46 mM for D-Ala (mutant enzyme R221D/Y224G); Sus scrofa [Setoyama 2006]
- 46 mM for D-Val (mutant enzyme F258S, in 50 mM potassium phosphate buffer, pH 8.0, at 30°C); Trigonopsis variabilis [Komarova 2012]
- 5 mM for cephalosporin C (immobilized enzyme, in 100 mM potassium phosphate buffer, pH 8.0, at 25°C); Rhodotorula toruloides [Wang 2008b]
- 5 mM for cephalosporin C (pH 8.5, 25°C, wild-type enzyme); Rhodotorula toruloides [Boselli 2002]
- 5 mM for cephalosporin C (wild type enzyme, in 50 mM sodium diphosphate, pH 8.5, at air (21%) oxygen saturation, at 25°C, apparent value); Rhodotorula toruloides [Boselli 2007]
- 5 mM for O2 (pH 8.5, 15°C, wild-type enzyme); Rhodotorula toruloides [Rosini 2009]
- 5-20 mM for O2 (mutant Y228L/R283G, pH 8, 25°C); Sus scrofa [Trimmer 2017]
- 5.01 mM for D-phenylalanine (wild-type, 30°C, pH 8.0); Sus scrofa [Yasukawa 2018]
- 5.1 mM for D-glutamate (mutant enzyme M213G, apparent value, at 25°C and pH 8.5); Rhodotorula toruloides [Rosini 2008]
- 5.2 mM for D-Aspartate (mutant enzyme S335H, in 50 mM sodium diphosphate, pH 8.5, at air (21%) oxygen saturation, at 25°C, apparent value); Rhodotorula toruloides [Boselli 2007]
- 5.2 mM for D-phenylglycine (mutant enzyme M213G, in 75 mM sodium diphosphate buffer, pH 8.5 at 25°C); Rhodotorula toruloides [Caligiuri 2008]
- 5.23 mM for 1,1-diphenylmethanamine (mutant I230A/R283G, 30°C, pH 8.0); Sus scrofa [Yasukawa 2018]
- 5.4 mM for D-glutamine (mutant enzyme M213R, apparent value, at 25°C and pH 8.5); Rhodotorula toruloides [Rosini 2008]
- 5.4 mM for D-glutamine (wild type enzyme, apparent value, at 25°C and pH 8.5); Rhodotorula toruloides [Rosini 2008]
- 5.5 mM for D-alanine (apparent value, reconstituted holoenzyme at pH 8.0 and 30°C); Trigonopsis variabilis [Arroyo 2007]
- 5.5 mM for D-arginine (mutant enzyme Q339E, in 50 mM sodium diphosphate, pH 8.5, at air (21%) oxygen saturation, at 25°C, apparent value); Rhodotorula toruloides [Boselli 2007]
- 5.5 mM for D-arginine (mutant enzyme Y228F, in 50 mM sodium diphosphate, pH 8.5, at air (21%) oxygen saturation, at 25°C, apparent value); Rhodotorula toruloides [Boselli 2007]
- 5.6 mM for D-proline (immobilized wild type enzyme, at 25°C); Rhodotorula toruloides [Rosini 2008]
- 5.8 mM for D-tyrosine; Sus scrofa [Moreno 1996]
- 50 mM for D-Asn (Km above 50 mM, mutant enzyme F258S, in 50 mM potassium phosphate buffer, pH 8.0, at 30°C); Trigonopsis variabilis [Komarova 2012]
- 50 mM for D-methionine (mutant Y228F); Sus scrofa [Pollegioni 1994]
- 53 mM for D-Aspartate (mutant enzyme M213E, in 50 mM sodium diphosphate, pH 8.5, at air (21%) oxygen saturation, at 25°C, apparent value); Rhodotorula toruloides [Boselli 2007]
- 55.9 mM for D-phenylalanine (wild-type); Sus scrofa [Pollegioni 1994]
- 6 mM for cephalosporin C (free enzyme, in 100 mM potassium phosphate buffer, pH 8.0, at 25°C); Rhodotorula toruloides [Wang 2008b]
- 6 mM for cephalosporin C (immobilized enzyme, in 100 mM potassium phosphate buffer, pH 8.0, at 25°C); Trigonopsis variabilis [Wang 2008b]
- 6 mM for cephalosporin C (native enzyme, at 37°C); Rhodotorula toruloides [Wang 2008a]
- 6 mM for D-alanine (double fusion enzyme, at 37°C); Rhodotorula toruloides [Wang 2008a]
- 6 mM for D-Dopa (pH 8.5, 25°C); Homo sapiens [Murtas 2017]
- 6 mM for D-glutamine (mutant enzyme T60A/Q144R/K152E, apparent value, at 25°C and pH 8.5); Rhodotorula toruloides [Rosini 2008]
- 6 mM for D-Val (pH 8.5, 25°C, mutant enzyme Y238F); Rhodotorula toruloides [Boselli 2002]
- 6.1 mM for D-Val (pH 8.5, 25°C, mutant enzyme Y238S); Rhodotorula toruloides [Boselli 2002]
- 6.1 mM for O2 (pH 8.5, 15°C, mutant S19G/S120P/Q144R/K321M/A345V); Rhodotorula toruloides [Rosini 2009]
- 6.25 mM for (1R)-1-phenylethan-1-amine (mutant I230F/R283G, 30°C, pH 8.0); Sus scrofa [Yasukawa 2018]
- 6.5 mM for D-alanine; Trigonopsis variabilis [Schraeder 1996]
- 6.5 mM for D-Leu (pH 8.0, 37°C); Cyprinus carpio [Sarower 2005]
- 6.7 mM for D-arginine (mutant enzyme S335G, in 50 mM sodium diphosphate, pH 8.5, at air (21%) oxygen saturation, at 25°C, apparent value); Rhodotorula toruloides [Boselli 2007]
- 6.7 mM for D-citrulline; Trigonopsis variabilis [Kubicek-Pranz 1985]
- 6.89 mM for D-Ala (pH 8.3, 37°C, recombinant DAO); Caenorhabditis elegans [Katane 2010b]
- 6.9 mM for (1R)-1-phenylethan-1-amine (mutant I230C/R283G, 30°C, pH 8.0); Sus scrofa [Yasukawa 2018]
- 6.98 mM for (1R)-1-phenylethan-1-amine (mutant R283G, 30°C, pH 8.0); Sus scrofa [Yasukawa 2018]
- 61 mM for D-Aspartate (mutant enzyme Q339E, in 50 mM sodium diphosphate, pH 8.5, at air (21%) oxygen saturation, at 25°C, apparent value); Rhodotorula toruloides [Boselli 2007]
- 7 mM for D-Ala (pH 8.5, 25°C); Trigonopsis variabilis [Pollegioni 2004]
- 7 mM for D-alanine (apparent value, at 25°C); Trigonopsis variabilis [Pollegioni 2007a]
- 7 mM for D-phenylglycine; Sus scrofa [Moreno 1996]
- 7 mM for D-serine (pH 8.5, 25°C, recombinant wild-type DAAO); Homo sapiens [Caldinelli 2010]
- 7.28 mM for (1R)-1-phenylethan-1-amine (mutant I230A/R283G, 30°C, pH 8.0); Sus scrofa [Yasukawa 2018]
- 7.5 mM for D-Ala (pH 8.5, 25°C, mutant enzyme Y238F); Rhodotorula toruloides [Boselli 2002]
- 7.5 mM for D-phenylalanine (mutant Y224F); Sus scrofa [Pollegioni 1994]
- 7.5 mM for D-Ser (pH 8.5, 25°C); Homo sapiens [Molla 2006]
- 7.5 mM for D-serine (at pH 7.0 and 25°C); Homo sapiens [Sacchi 2012]
- 7.7 mM for D-Pro (mutant enzyme R221D/Y224G); Sus scrofa [Setoyama 2006]
- 7.8 mM for D-Ala (pH 8.5, 25°C, mutant enzyme Y238S); Rhodotorula toruloides [Boselli 2002]
- 7.95 mM for (1R)-1-phenylethan-1-amine (mutant Y228L/R283G, 30°C, pH 8.0); Sus scrofa [Yasukawa 2018]
- 72 mM for D-Aspartate (mutant enzyme Y238R, in 50 mM sodium diphosphate, pH 8.5, at air (21%) oxygen saturation, at 25°C, apparent value); Rhodotorula toruloides [Boselli 2007]
- 76 mM for D-glutamate (wild type enzyme, apparent value, at 25°C and pH 8.5); Rhodotorula toruloides [Rosini 2008]
- 76.4 mM for D-glutamate (pH 8, 25°C, oxygen consumption assay); Rhodotorula toruloides [Rosini 2017]
- 77.3 mM for D-Glu (pH 8.5, 25°C, wild-type enzyme); Rhodotorula toruloides [Sacchi 2002]
- 8 mM for D-arginine; Trigonopsis variabilis [Kubicek-Pranz 1985]
- 8 mM for D-Lysine (mutant enzyme M213G, apparent value, at 25°C and pH 8.5); Rhodotorula toruloides [Rosini 2008]
- 8.16 mM for D-Thr (at pH 8.0 and 60°C); Rubrobacter xylanophilus [Takahashi 2014]
- 8.41 mM for D-phenylalanine (mutant Y228L, 30°C, pH 8.0); Sus scrofa [Yasukawa 2018]
- 8.5 mM for D-Pro (pH 8.5, 25°C); Homo sapiens [Molla 2006]
- 8.5 mM for D-proline (at pH 7.0 and 25°C); Homo sapiens [Sacchi 2012]
- 8.7 mM for cephalosporin C (mutant enzyme Y223F, in 50 mM sodium diphosphate, pH 8.5, at air (21%) oxygen saturation, at 25°C, apparent value); Rhodotorula toruloides [Boselli 2007]
- 8.8 mM for D-alanine (at pH 8.3 and 25°C); Homo sapiens [Pollegioni 2007b]
- 800 mM for D-alanine (mutant R285K); Rhodotorula toruloides [Molla 2000]
- 83.5 mM for D-cycloserine (pH 8.5, 25°C); Homo sapiens [Murtas 2017]
- 86 mM for D-proline (in 75 mM sodium diphosphate buffer (pH 8.3) at 25°C); Rattus norvegicus [Frattini 2011]
- 9 mM for cephalosporin C (free enzyme, in 100 mM potassium phosphate buffer, pH 8.0, at 25°C); Trigonopsis variabilis [Wang 2008b]
- 9 mM for cephalosporin C (native enzyme, at 37°C); Trigonopsis variabilis [Wang 2008a]
- 9.1 mM for D-phenylalanine (mutant T317A); Sus scrofa [Setoyama 2002]
- 9.1 mM for D-proline (mutant Y224F); Sus scrofa [Pollegioni 1994]
- 9.2 mM for D-arginine (mutant enzyme Y238R, in 50 mM sodium diphosphate, pH 8.5, at air (21%) oxygen saturation, at 25°C, apparent value); Rhodotorula toruloides [Boselli 2007]
- 9.36 mM for D-alanine (mutant D206E); Trigonopsis variabilis [Ju 1998]
- 9.5 mM for D-proline (wild-type); Sus scrofa [Pollegioni 1994]
- 9.7 mM for D-arginine (mutant enzyme Y238S, in 50 mM sodium diphosphate, pH 8.5, at air (21%) oxygen saturation, at 25°C, apparent value); Rhodotorula toruloides [Boselli 2007]
- 98 mM for D-Aspartate (mutant enzyme Q339E, in 50 mM sodium diphosphate, pH 8.5, at air (21%) oxygen saturation, at 25°C, apparent value); Rhodotorula toruloides [Boselli 2007]

kcat:
- 0.000167 s-1 for D-alanine (mutant D206A); Trigonopsis variabilis [Ju 1998]
- 0.001 s-1 for D-alanine (mutant D206S); Trigonopsis variabilis [Ju 1998]
- 0.00233 s-1 for D-alanine (mutant D206E); Trigonopsis variabilis [Ju 1998]
- 0.00567 s-1 for D-alanine (wild-type); Trigonopsis variabilis [Ju 1998]
- 0.047 s-1 for (1R)-1-phenylethan-1-amine (mutant I230F/R283G, 30°C, pH 8.0); Sus scrofa [Yasukawa 2018]
- 0.05 s-1 for D-alanine; Rhodotorula toruloides [Pilone 2000]
- 0.05 s-1 for D-alanine (mutant R285A); Rhodotorula toruloides [Molla 2000]
- 0.052-2.1 s-1 for D-Pro (wild-type enzyme); Sus scrofa [Setoyama 2006]
- 0.09 s-1 for D-Aspartate (mutant enzyme S335H, in 50 mM sodium diphosphate, pH 8.5, at air (21%) oxygen saturation, at 25°C, apparent value); Rhodotorula toruloides [Boselli 2007]
- 0.09 s-1 for D-kynurenine (pH 8.5, 25°C); Homo sapiens [Murtas 2017]
- 0.09 s-1 for L-Ala (at pH 7.0 and 37°C); Sus scrofa [Liu 2017]
- 0.111 s-1 for (1R)-1-phenylethan-1-amine (mutant I230C/R283G, 30°C, pH 8.0); Sus scrofa [Yasukawa 2018]
- 0.2 s-1 for D-arginine (kcat less than 0.2/s, mutant enzyme Q339E, in 50 mM sodium diphosphate, pH 8.5, at air (21%) oxygen saturation, at 25°C, apparent value); Rhodotorula toruloides [Boselli 2007]
- 0.25 s-1 for D-Val (mutant enzyme G222D/Y224G); Sus scrofa [Setoyama 2006]
- 0.26 s-1 for D-Aspartate (mutant enzyme Y228F, in 50 mM sodium diphosphate, pH 8.5, at air (21%) oxygen saturation, at 25°C, apparent value); Rhodotorula toruloides [Boselli 2007]
- 0.33 s-1 for D-alanine (pH 8.5, 15°C, mutant G52V); Rhodotorula toruloides [Saam 2010]
- 0.349 s-1 for (1R)-1-phenylethan-1-amine (mutant I230A/R283G, 30°C, pH 8.0); Sus scrofa [Yasukawa 2018]
- 0.366 s-1 for 1,1-diphenylmethanamine (mutant I230F/R283G, 30°C, pH 8.0); Sus scrofa [Yasukawa 2018]
- 0.37 s-1 for D-Aspartate (mutant enzyme Q339E, in 50 mM sodium diphosphate, pH 8.5, at air (21%) oxygen saturation, at 25°C, apparent value); Rhodotorula toruloides [Boselli 2007]
- 0.4 s-1 for D-Phe (mutant enzyme E220D/Y224G); Sus scrofa [Setoyama 2006]
- 0.4 s-1 for L-Pro (at pH 8.5 and 37°C); Sus scrofa [Liu 2017]
- 0.43 s-1 for D-arginine (mutant enzyme Y223S, in 50 mM sodium diphosphate, pH 8.5, at air (21%) oxygen saturation, at 25°C, apparent value); Rhodotorula toruloides [Boselli 2007]
- 0.433 s-1 for D-Val (mutant enzymeY224G); Sus scrofa [Setoyama 2006]
- 0.5 s-1 for D-Aspartate (mutant enzyme S335G, in 50 mM sodium diphosphate, pH 8.5, at air (21%) oxygen saturation, at 25°C, apparent value); Rhodotorula toruloides [Boselli 2007]
- 0.5 s-1 for D-Aspartate (wild type enzyme, in 50 mM sodium diphosphate, pH 8.5, at air (21%) oxygen saturation, at 25°C, apparent value); Rhodotorula toruloides [Boselli 2007]
- 0.56 s-1 for D-Aspartate (mutant enzyme Y238S, in 50 mM sodium diphosphate, pH 8.5, at air (21%) oxygen saturation, at 25°C, apparent value); Rhodotorula toruloides [Boselli 2007]
- 0.6 s-1 for Gly (pH 8.3, 25°C); Homo sapiens [Kawazoe 2006]
- 0.63 s-1 for D-alanine (mutant enzyme Y223S, in 50 mM sodium diphosphate, pH 8.5, at air (21%) oxygen saturation, at 25°C, apparent value); Rhodotorula toruloides [Boselli 2007]
- 0.67 s-1 for D-Aspartate (mutant enzyme S335R, in 50 mM sodium diphosphate, pH 8.5, at air (21%) oxygen saturation, at 25°C, apparent value); Rhodotorula toruloides [Boselli 2007]
- 0.7 s-1 for D-Asn (Km less than 0.7 s-1, mutant enzyme F258S, in 50 mM potassium phosphate buffer, pH 8.0, at 30°C); Trigonopsis variabilis [Komarova 2012]
- 0.7 s-1 for L-Pro (at pH 7.5 and 37°C); Sus scrofa [Liu 2017]
- 0.75 s-1 for D-Ala (mutant enzyme R221D/Y224G); Sus scrofa [Setoyama 2006]
- 0.75 s-1 for D-Val (mutant enzyme R221D/Y224G); Sus scrofa [Setoyama 2006]
- 0.77 s-1 for D-cycloserine (pH 8.5, 25°C); Homo sapiens [Murtas 2017]
- 0.79 s-1 for D-alanine (mutant enzyme Q339N, in 50 mM sodium diphosphate, pH 8.5, at air (21%) oxygen saturation, at 25°C, apparent value); Rhodotorula toruloides [Boselli 2007]
- 0.8 s-1 for D-alanine; Rhodotorula toruloides [Pilone 2000]
- 0.8 s-1 for D-alanine (mutant R285K); Rhodotorula toruloides [Molla 2000]
- 0.8 s-1 for D-Lys (wild-type enzyme); Sus scrofa [Setoyama 2006]
- 0.84 s-1 for D-methionine (recombinant mutant C108S, pH 7.5, 37°C, with 6-dichloroindophenolate); Trigonopsis variabilis [Mueller 2010]
- 0.89 s-1 for L-Asp (at pH 8.0 and 37°C); Sus scrofa [Liu 2017]
- 0.9 s-1 for D-Aspartate (mutant enzyme Y223S, in 50 mM sodium diphosphate, pH 8.5, at air (21%) oxygen saturation, at 25°C, apparent value); Rhodotorula toruloides [Boselli 2007]
- 0.9 s-1 for D-valine (mutant T317A); Sus scrofa [Setoyama 2002]
- 0.9 s-1 for Gly (pH 8.5, 25°C); Homo sapiens [Molla 2006]
- 0.9 s-1 for glycine (at pH 7.0 and 25°C); Homo sapiens [Sacchi 2012]
- 0.92 s-1 for D-alanine (mutant T317A); Sus scrofa [Setoyama 2002]
- 0.95 s-1 for D-Asp (at pH 8.0 and 37°C); Sus scrofa [Liu 2017]
- 1 s-1 for D-Aspartate (mutant enzyme Q339E, in 50 mM sodium diphosphate, pH 8.5, at air (21%) oxygen saturation, at 25°C, apparent value); Rhodotorula toruloides [Boselli 2007]
- 1.05 s-1 for D-Val (mutant enzyme E220D/Y224G); Sus scrofa [Setoyama 2006]
- 1.3 s-1 for cephalosporin C (mutant enzyme Y223S, in 50 mM sodium diphosphate, pH 8.5, at air (21%) oxygen saturation, at 25°C, apparent value); Rhodotorula toruloides [Boselli 2007]
- 1.33 s-1 for D-Met (mutant enzyme I223D/Y224G); Sus scrofa [Setoyama 2006]
- 1.38 s-1 for D-Met (mutant enzymeY224G); Sus scrofa [Setoyama 2006]
- 1.46 s-1 for (1R)-1-phenylethan-1-amine (mutant R283G, 30°C, pH 8.0); Sus scrofa [Yasukawa 2018]
- 1.5 s-1 for D-methionine (recombinant wild-type enzyme, pH 7.5, 37°C, with 6-dichloroindophenolate); Trigonopsis variabilis [Mueller 2010]
- 1.51 s-1 for D-His (pH 8.3, 37°C, recombinant DAO); Caenorhabditis elegans [Katane 2010b]
- 1.51 s-1 for D-Ser (pH 8.3, 37°C, recombinant DAO); Caenorhabditis elegans [Katane 2010b]
- 1.67 s-1 for D-Pro (mutant enzymeY224G); Sus scrofa [Setoyama 2006]
- 1.72 s-1 for D-phenylalanine (mutant Y228L, 30°C, pH 8.0); Sus scrofa [Yasukawa 2018]
- 1.75 s-1 for D-Thr (wild type enzyme, in 50 mM potassium phosphate buffer, pH 8.0, at 30°C); Trigonopsis variabilis [Komarova 2012]
- 1.8 s-1 for D-serine (mutant T317A); Sus scrofa [Setoyama 2002]
- 1.83 s-1 for D-Arg (mutant enzyme I223D/Y224G); Sus scrofa [Setoyama 2006]
- 10 s-1 for D-alanine; Homo sapiens, Sus scrofa [Pilone 2000]
- 10 s-1 for D-alanine (at pH 8.3 and 25°C); Sus scrofa [Pollegioni 2007b]
- 10 s-1 for D-alanine (mutant enzyme M213R, in 50 mM sodium diphosphate, pH 8.5, at air (21%) oxygen saturation, at 25°C, apparent value); Rhodotorula toruloides [Boselli 2007]
- 10.2 s-1 for D-Pro (pH 8.5, 25°C); Homo sapiens [Molla 2006]
- 10.2 s-1 for D-proline (at pH 7.0 and 25°C); Homo sapiens [Sacchi 2012]
- 10.33 s-1 for D-Pro (wild-type enzyme); Sus scrofa [Setoyama 2006]
- 10.5 s-1 for D-Met (mutant enzyme E220D/Y224G); Sus scrofa [Setoyama 2006]
- 100 s-1 for cephalosporin C; Trigonopsis variabilis [Pollegioni 1993b]
- 106 s-1 for D-Asn (pH 8.5, 25°C, mutant enzyme M213R); Rhodotorula toruloides [Sacchi 2002]
- 107.3 s-1 for D-Pro (at pH 8.0 and 37°C); Sus scrofa [Liu 2017]
- 108.6 s-1 for D-Ala (wild type enzyme, in 50 mM potassium phosphate buffer, pH 8.0, at 30°C); Trigonopsis variabilis [Komarova 2012]
- 11 s-1 for D-arginine (mutant enzyme Y228F, in 50 mM sodium diphosphate, pH 8.5, at air (21%) oxygen saturation, at 25°C, apparent value); Rhodotorula toruloides [Boselli 2007]
- 11.5 s-1 for D-Val (mutant enzyme F258S, in 50 mM potassium phosphate buffer, pH 8.0, at 30°C); Trigonopsis variabilis [Komarova 2012]
- 11.6 s-1 for D-alanine (mutant Y224F); Sus scrofa [Pollegioni 1994]
- 11.7 s-1 for D-proline (mutant Y228F); Sus scrofa [Pollegioni 1994]
- 110 s-1 for D-methionine (recombinant mutant C108S, pH 7.5, 37°C, with O2); Trigonopsis variabilis [Mueller 2010]
- 1135 s-1 for D-Gln (pH 8.5, 25°C, wild-type enzyme); Rhodotorula toruloides [Sacchi 2002]
- 116 s-1 for D-Leu (pH 8.0, 37°C); Cyprinus carpio [Sarower 2005]
- 117 s-1 for D-Tyr (pH 8.0, 37°C); Cyprinus carpio [Sarower 2005]
- 119 s-1 for D-Phe (pH 8.0, 37°C); Cyprinus carpio [Sarower 2005]
- 12.7 s-1 for D-alanine (wild-type); Sus scrofa [Pollegioni 1994]
- 120 s-1 for D-Ala (pH 8.5, 25°C, mutant enzyme Y238S); Rhodotorula toruloides [Boselli 2002]
- 120 s-1 for D-methionine (pH 8, 55°C); Rasamsonia emersonii [Shimekake 2019]
- 120 s-1 for O2 (pH 8.5, 25°C, mutant enzyme Y238S); Rhodotorula toruloides [Boselli 2002]
- 125 s-1 for D-Ala (pH 8.5, 25°C, mutant enzyme Y238F); Rhodotorula toruloides [Boselli 2002]
- 125 s-1 for O2 (pH 8.5, 25°C, mutant enzyme Y238F); Rhodotorula toruloides [Boselli 2002]
- 13 s-1 for D-Asn (mutant enzyme F258A, in 50 mM potassium phosphate buffer, pH 8.0, at 30°C); Trigonopsis variabilis [Komarova 2012]
- 13 s-1 for D-Phe (mutant enzyme R221D/Y224G); Sus scrofa [Setoyama 2006]
- 13.8 s-1 for D-alanine (immobilized enzyme); Rhodotorula toruloides [Hsieh 2009]
- 1300 s-1 for D-Asn (pH 8.5, 25°C, wild-type enzyme); Rhodotorula toruloides [Sacchi 2002]
- 133.3 s-1 for D-Ala (at pH 9.8 and 37°C); Sus scrofa [Liu 2017]
- 14 s-1 for D-arginine (mutant enzyme Y238S, in 50 mM sodium diphosphate, pH 8.5, at air (21%) oxygen saturation, at 25°C, apparent value); Rhodotorula toruloides [Boselli 2007]
- 14.6 s-1 for D-Val (mutant enzyme F258A, in 50 mM potassium phosphate buffer, pH 8.0, at 30°C); Trigonopsis variabilis [Komarova 2012]
- 14.7 s-1 for D-alanine (at pH 8.3 and 25°C); Homo sapiens [Pollegioni 2007b]
- 14.8 s-1 for D-tyrosine (at pH 7.0 and 25°C); Homo sapiens [Sacchi 2012]
- 14.83 s-1 for D-tyrosine (in 50 mM sodium diphosphate buffer (pH 8.3) at 25°C); Homo sapiens [Kawazoe 2007a]
- 14.9 s-1 for D-Ala (pH 8.3, 37°C, recombinant DAO); Caenorhabditis elegans [Katane 2010b]
- 140 s-1 for D-alanine (pH 8.5, 15°C, mutant Q144R); Rhodotorula toruloides [Rosini 2009]
- 142 s-1 for D-Pro (pH 8.0, 37°C); Cyprinus carpio [Sarower 2005]
- 143 s-1 for D-methionine (wild-type); Sus scrofa [Pollegioni 1994]
- 15 s-1 for cephalosporin C (mutant enzyme Y238S, in 50 mM sodium diphosphate, pH 8.5, at air (21%) oxygen saturation, at 25°C, apparent value); Rhodotorula toruloides [Boselli 2007]
- 15 s-1 for D-alanine (mutant enzyme Y238R, in 50 mM sodium diphosphate, pH 8.5, at air (21%) oxygen saturation, at 25°C, apparent value); Rhodotorula toruloides [Boselli 2007]
- 15 s-1 for D-Pro (pH 8.3, 25°C); Homo sapiens [Kawazoe 2006]
- 15.5 s-1 for D-phenylalanine (in 50 mM sodium diphosphate buffer (pH 8.3) at 25°C); Homo sapiens [Kawazoe 2007a]
- 15.9 s-1 for D-Tyr (mutant enzyme F258A, in 50 mM potassium phosphate buffer, pH 8.0, at 30°C); Trigonopsis variabilis [Komarova 2012]
- 151.2 s-1 for D-Ala (at pH 7.0 and 37°C); Sus scrofa [Liu 2017]
- 16.67 s-1 for cephalosporin C (recombinant mutant F54S, pH 7.5, 22°C); Trigonopsis variabilis [Wong 2010]
- 16.7 s-1 for D-Phe (wild-type enzyme); Sus scrofa [Setoyama 2006]
- 1615 s-1 for D-Pro (pH 8.5, 25°C, mutant enzyme M213R); Rhodotorula toruloides [Sacchi 2002]
- 1665 s-1 for D-Asp (pH 8.5, 25°C, mutant enzyme M213R/Y238R); Rhodotorula toruloides [Sacchi 2002]
- 17 s-1 for cephalosporin C (mutant enzyme Y223F, in 50 mM sodium diphosphate, pH 8.5, at air (21%) oxygen saturation, at 25°C, apparent value); Rhodotorula toruloides [Boselli 2007]
- 17 s-1 for D-phenylalanine (wild-type); Sus scrofa [Setoyama 2002]
- 170 s-1 for D-Val (pH 8.0, 37°C); Cyprinus carpio [Sarower 2005]
- 18.33 s-1 for cephalosporin C (recombinant mutant F54A, pH 7.5, 22°C); Trigonopsis variabilis [Wong 2010]
- 189 s-1 for D-alanine (pH 8, 55°C); Rasamsonia emersonii [Shimekake 2019]
- 190 s-1 for D-Ala (pH 8.0, 37°C); Cyprinus carpio [Sarower 2005]
- 2 s-1 for D-Arg (mutant enzymeY224G); Sus scrofa [Setoyama 2006]
- 2.1 s-1 for D-arginine (mutant enzyme S335H, in 50 mM sodium diphosphate, pH 8.5, at air (21%) oxygen saturation, at 25°C, apparent value); Rhodotorula toruloides [Boselli 2007]
- 2.2 s-1 for D-Ser (mutant enzyme E220D/Y224G); Sus scrofa [Setoyama 2006]
- 2.33 s-1 for D-Lys (mutant enzymeY224G); Sus scrofa [Setoyama 2006]
- 2.4 s-1 for D-phenylalanine (mutant T317A); Sus scrofa [Setoyama 2002]
- 2.5 s-1 for D-Aspartate (mutant enzyme Y223F, in 50 mM sodium diphosphate, pH 8.5, at air (21%) oxygen saturation, at 25°C, apparent value); Rhodotorula toruloides [Boselli 2007]
- 2.5 s-1 for D-Met (mutant enzyme G222D/Y224G); Sus scrofa [Setoyama 2006]
- 2.5 s-1 for D-serine (pH 8.5, 25°C, recombinant EGFP-DAAO); Homo sapiens [Caldinelli 2010]
- 2.5 s-1 for D-Val (wild-type enzyme); Sus scrofa [Setoyama 2006]
- 2.5 s-1 for D-valine (wild-type); Sus scrofa [Setoyama 2002]
- 2.6 s-1 for D-arginine (mutant enzyme Y238R, in 50 mM sodium diphosphate, pH 8.5, at air (21%) oxygen saturation, at 25°C, apparent value); Rhodotorula toruloides [Boselli 2007]
- 2.7 s-1 for D-serine (wild-type); Sus scrofa [Setoyama 2002]
- 2.8 s-1 for D-methionine (recombinant mutant C108D, pH 7.5, 37°C, with 6-dichloroindophenolate); Trigonopsis variabilis [Mueller 2010]
- 2.83 s-1 for D-Arg (pH 8.3, 37°C, recombinant DAO); Caenorhabditis elegans [Katane 2010b]
- 2.83 s-1 for D-Ser (pH 8.3, 25°C); Homo sapiens [Kawazoe 2006]
- 20 s-1 for D-arginine (wild type enzyme, in 50 mM sodium diphosphate, pH 8.5, at air (21%) oxygen saturation, at 25°C, apparent value); Rhodotorula toruloides [Boselli 2007]
- 20.5 s-1 for D-Ser (wild type enzyme, in 50 mM potassium phosphate buffer, pH 8.0, at 30°C); Trigonopsis variabilis [Komarova 2012]
- 200 s-1 for D-methionine (recombinant wild-type enzyme, pH 7.5, 37°C, with O2); Trigonopsis variabilis [Mueller 2010]
- 21 s-1 for D-proline (wild-type); Sus scrofa [Setoyama 2002]
- 21.67 s-1 for D-Dopa (in 50 mM sodium diphosphate buffer (pH 8.3) at 25°C); Homo sapiens [Kawazoe 2007a]
- 21.7 s-1 for D-Dopa (at pH 7.0 and 25°C); Homo sapiens [Sacchi 2012]
- 210 s-1 for D-alanine (mutant Y223F); Rhodotorula toruloides [Pilone 2000]
- 22.5 s-1 for D-Tyr (wild type enzyme, in 50 mM potassium phosphate buffer, pH 8.0, at 30°C); Trigonopsis variabilis [Komarova 2012]
- 225 s-1 for D-valine (pH 8, 55°C); Rasamsonia emersonii [Shimekake 2019]
- 23 s-1 for D-Ile (at pH 8.0 and 60°C); Rubrobacter xylanophilus [Takahashi 2014]
- 23.3 s-1 for D-alanine (immobilized enzyme, in 100 mM potassium phosphate buffer at pH 8.0 and 25°C); Rhodotorula toruloides [Kuan 2008]
- 235 s-1 for D-Asp (pH 8.5, 25°C, mutant enzyme M213R); Rhodotorula toruloides [Sacchi 2002]
- 24 s-1 for cephalosporin C (mutant enzyme Q339E, in 50 mM sodium diphosphate, pH 8.5, at air (21%) oxygen saturation, at 25°C, apparent value); Rhodotorula toruloides [Boselli 2007]
- 24 s-1 for cephalosporin C (mutant enzyme Y238R, in 50 mM sodium diphosphate, pH 8.5, at air (21%) oxygen saturation, at 25°C, apparent value); Rhodotorula toruloides [Boselli 2007]
- 24 s-1 for D-Leu (at pH 8.0 and 60°C); Rubrobacter xylanophilus [Takahashi 2014]
- 25 s-1 for D-alanine (mutant enzyme Y228F, in 50 mM sodium diphosphate, pH 8.5, at air (21%) oxygen saturation, at 25°C, apparent value); Rhodotorula toruloides [Boselli 2007]
- 25 s-1 for D-alanine (mutant enzyme Y238S, in 50 mM sodium diphosphate, pH 8.5, at air (21%) oxygen saturation, at 25°C, apparent value); Rhodotorula toruloides [Boselli 2007]
- 25.1 s-1 for D-Phe (pH 8.3, 37°C, recombinant DAO); Caenorhabditis elegans [Katane 2010b]
- 26 s-1 for cephalosporin C (mutant enzyme S335H, in 50 mM sodium diphosphate, pH 8.5, at air (21%) oxygen saturation, at 25°C, apparent value); Rhodotorula toruloides [Boselli 2007]
- 26.57 s-1 for D-proline (wild-type, pH 8.0, 25°C); Homo sapiens [Rachadech 2020]
- 27 s-1 for D-alanine (in 75 mM sodium diphosphate buffer (pH 8.3) at 25°C); Rattus norvegicus [Frattini 2011]
- 27.2 s-1 for D-Phe (wild type enzyme, in 50 mM potassium phosphate buffer, pH 8.0, at 30°C); Trigonopsis variabilis [Komarova 2012]
- 2740 s-1 for D-Ala (pH 8.5, 25°C); Trigonopsis variabilis [Pollegioni 2004]
- 278 s-1 for D-Ala (pH 8.5, 25°C, mutant enzyme M213R); Rhodotorula toruloides [Sacchi 2002]
- 28.8 s-1 for D-valine; Rhodotorula toruloides [Pollegioni 1993a]
- 29 s-1 for D-Asp (pH 8.5, 25°C, wild-type enzyme); Rhodotorula toruloides [Sacchi 2002]
- 29.1 s-1 for D-Leu (wild type enzyme, in 50 mM potassium phosphate buffer, pH 8.0, at 30°C); Trigonopsis variabilis [Komarova 2012]
- 29.53 s-1 for D-proline (mutant P219L, pH 8.0, 25°C); Homo sapiens [Rachadech 2020]
- 290 s-1 for D-Gln (pH 8.5, 25°C, mutant enzyme M213R); Rhodotorula toruloides [Sacchi 2002]
- 3 s-1 for D-Ala (mutant enzyme E220D/Y224G); Sus scrofa [Setoyama 2006]
- 3 s-1 for D-Lys (mutant enzyme I223D/Y224G); Sus scrofa [Setoyama 2006]
- 3 s-1 for D-Phe (mutant enzyme I223D/Y224G); Sus scrofa [Setoyama 2006]
- 3 s-1 for D-Ser (pH 8.5, 25°C); Homo sapiens [Molla 2006]
- 3 s-1 for D-Ser (wild-type enzyme); Sus scrofa [Setoyama 2006]
- 3 s-1 for D-serine (at pH 7.0 and 25°C); Homo sapiens [Sacchi 2012]
- 3 s-1 for D-serine (pH 8.5, 25°C, recombinant wild-type DAAO); Homo sapiens [Caldinelli 2010]
- 3-6 s-1 for cephalosporin C (immobilized enzyme, in 100 mM potassium phosphate buffer, pH 8.0, at 25°C); Trigonopsis variabilis [Wang 2008b]
- 3.17 s-1 for D-Phe (mutant enzymeY224G); Sus scrofa [Setoyama 2006]
- 3.2 s-1 for D-arginine (mutant enzyme M213E, in 50 mM sodium diphosphate, pH 8.5, at air (21%) oxygen saturation, at 25°C, apparent value); Rhodotorula toruloides [Boselli 2007]
- 3.2 s-1 for D-Aspartate (mutant enzyme M213E, in 50 mM sodium diphosphate, pH 8.5, at air (21%) oxygen saturation, at 25°C, apparent value); Rhodotorula toruloides [Boselli 2007]
- 3.2 s-1 for D-tryptophan (at pH 7.0 and 25°C); Homo sapiens [Sacchi 2012]
- 3.3 s-1 for 1,1-diphenylmethanamine (mutant I230A/R283G, 30°C, pH 8.0); Sus scrofa [Yasukawa 2018]
- 3.33 s-1 for D-Lys (mutant enzyme E220D/Y224G); Sus scrofa [Setoyama 2006]
- 3.42 s-1 for 1,1-diphenylmethanamine (mutant I230C/R283G, 30°C, pH 8.0); Sus scrofa [Yasukawa 2018]
- 3.5 s-1 for D-Arg (wild-type enzyme); Sus scrofa [Setoyama 2006]
- 3.5 s-1 for D-Phe (mutant enzyme G222D/Y224G); Sus scrofa [Setoyama 2006]
- 3.5 s-1 for D-Pro (mutant enzyme G222D/Y224G); Sus scrofa [Setoyama 2006]
- 3.54 s-1 for D-Lys (wild type enzyme, in 50 mM potassium phosphate buffer, pH 8.0, at 30°C); Trigonopsis variabilis [Komarova 2012]
- 3.6 s-1 for cephalosporin C (mutant enzyme M213R, in 50 mM sodium diphosphate, pH 8.5, at air (21%) oxygen saturation, at 25°C, apparent value); Rhodotorula toruloides [Boselli 2007]
- 3.6 s-1 for D-arginine (mutant enzyme S335R, in 50 mM sodium diphosphate, pH 8.5, at air (21%) oxygen saturation, at 25°C, apparent value); Rhodotorula toruloides [Boselli 2007]
- 3.7 s-1 for D-alanine (mutant enzyme Q339E, in 50 mM sodium diphosphate, pH 8.5, at air (21%) oxygen saturation, at 25°C, apparent value); Rhodotorula toruloides [Boselli 2007]
- 3.7 s-1 for D-tryptophan (in 75 mM sodium diphosphate buffer (pH 8.3) at 25°C); Rattus norvegicus [Frattini 2011]
- 3.83 s-1 for D-Pro (mutant enzyme R221D/Y224G); Sus scrofa [Setoyama 2006]
- 3.9 s-1 for D-Aspartate (mutant enzyme M213R, in 50 mM sodium diphosphate, pH 8.5, at air (21%) oxygen saturation, at 25°C, apparent value); Rhodotorula toruloides [Boselli 2007]
- 300 s-1 for D-alanine; Trigonopsis variabilis [Pollegioni 1993b]

Enzyme: EC 1.4.3.3: D-amino-acid oxidase.

References:
[Sacchi 2002] Sacchi, S.; Lorenzi, S.; Molla, G.; Pilone, M.S.; Rossetti, C.; Pollegioni, L. Engineering the substrate specificity of D-amino-acid oxidase (2002), J. Biol. Chem., 277, 27510-27516.
[Kubicek-Pranz 1985] Kubicek-Pranz, E.M.; Röhr, M. D-amino acid oxidase from the yeast Trigonopsis variabilis (1985), J. Appl. Biochem., 7, 104-113.
[Schraeder 1996] Schraeder, T.; Andreesen, J.R. Properties and chemical modification of D-amino acid oxidase from Trigonopsis variabilis (1996), Arch. Microbiol., 165, 41-47.
[Setoyama 2002] Setoyama, C.; Nishina,Y.; Tamaoki, H.; Mizutani, H.; Miyahara, I.; Hirotsu, K.; Shiga, K.; Miura, R. Effects of hydrogen bond in association with flavin and substrate in flavoenzyme D-amino acid oxidase. The catalytic and structural roles of gly313 and thr317 (2002), J. Biochem., 131, 59-69.
[Molla 2000] Molla, G.; Porrini, D.; Job, V.; Motteran, L.; Vegezzi, C.; Campaner, S.; Pilone, M.S.; Pollegioni, L. Role of arginine 285 in the active site of Rhodotorula gracilis D-amino acid oxidase. A site-directed mutagenesis study (2000), J. Biol. Chem., 275, 24715-24721.
[Ju 1998] Ju, S.S.; Lin, L.L.; Wang, W.C.; Hsu, W.H. A conserved aspartate is essential for FAD binding and catalysis in the D-amino acid oxidase from Trigonopsis variabilis (1998), FEBS Lett., 436, 119-122.
[Pollegioni 1993a] Pollegioni, L.; Langkau, B.; Tischer, W.; Ghisla, S.; Pilone, M.S. Kinetic mechanism of D-amino acid oxidases from Rhodotorula gracilis and Trigonopsis variabilis (1993), J. Biol. Chem., 268, 13850-13857.
[Pollegioni 1994] Pollegioni, L.; Fukui, K.; Massey, V. Studies on the kinetic mechanism of pig kidney D-amino acid oxidase by site-directed mutagenesis of tyrosine 224 and tyrosine 228 (1994), J. Biol. Chem., 269, 31666-31673.
[Pilone 2000] Pilone, M.S. D-Amino acid oxidase: new findings (2000), Cell. Mol. Life Sci., 57, 1732-1747.
[Moreno 1996] Moreno, J.A.; Montes, F.J.; Catalan, J.; Galan, M.A. Inhibition of D-amino acid oxidase by alpha-keto acids analogs of amino acids (1996), Enzyme Microb. Technol., 18, 379-382.
[Pollegioni 1993b] Pollegioni, L.; Buto, S.; Tischer, W.; Ghisla, S.; Pilone, M.S. Characterization of D-amino acid oxidase from Trigonopsis variabilis (1993), Biochem. Mol. Biol. Int., 31, 709-717.
[Pollegioni 2004] Pollegioni, L.; Caldinelli, L.; Molla, G.; Sacchi, S.; Pilone, M.S. Catalytic properties of D-amino acid oxidase in cephalosporin C bioconversion: a comparison between proteins from different sources (2004), Biotechnol. Prog., 20, 467-473.
[Sarower 2005] Sarower, M.G.; Okada, S.; Abe, H. Catalytic and structural characteristics of carp hepatopancreas D-amino acid oxidase expressed in Escherichia coli (2005), Comp. Biochem. Physiol. B, 140, 417-425.
[Boselli 2002] Boselli, A.; Sacchi, S.; Job, V.; Pilone, M.S.; Pollegioni, L. Role of tyrosine 238 in the active site of Rhodotorula gracilis D-amino acid oxidase. A site-directed mutagenesis study (2002), Eur. J. Biochem., 269, 4762-4771.
[Molla 2006] Molla, G.; Sacchi, S.; Bernasconi, M.; Pilone, M.S.; Fukui, K.; Polegioni, L. Characterization of human D-amino acid oxidase (2006), FEBS Lett., 580, 2358-2364.
[Setoyama 2006] Setoyama, C.; Nishina, Y.; Mizutani, H.; Miyahara, I.; Hirotsu, K.; Kamiya, N.; Shiga, K.; Miura, R. Engineering the substrate specificity of porcine kidney D-amino acid oxidase by mutagenesis of the active-site lid (2006), J. Biochem., 139, 873-879.
[Kawazoe 2006] Kawazoe, T.; Tsuge, H.; Pilone, M.S.; Fukui, K. Crystal structure of human D-amino acid oxidase: context-dependent variability of the backbone conformation of the VAAGL hydrophobic stretch located at the si-face of the flavin ring (2006), Protein Sci., 15, 2708-2717.
[Kawazoe 2007a] Kawazoe, T.; Tsuge, H.; Imagawa, T.; Aki, K.; Kuramitsu, S.; Fukui, K. Structural basis of D-DOPA oxidation by D-amino acid oxidase: altersodiumtive pathway for dopamine biosynthesis (2007), Biochem. Biophys. Res. Commun., 355, 385-391.
[Arroyo 2007] Arroyo, M.; Menendez, M.; Garcia, J.L.; Campillo, N.; Hormigo, D.; De la Mata, I.; Castillon, M.P.; Acebal, C. The role of cofactor binding in tryptophan accessibility and conformational stability of His-tagged D-amino acid oxidase from Trigonopsis variabilis (2007), Biochim. Biophys. Acta, 1774, 556-565.
[Boselli 2007] Boselli, A.; Piubelli, L.; Molla, G.; Pilone, M.S.; Pollegioni, L.; Sacchi, S. Investigating the role of active site residues of Rhodotorula gracilis D-amino acid oxidase on its substrate specificity (2007), Biochimie, 89, 360-368.
[Wang 2008a] Wang, S.J.; Yu, C.Y.; Lee, C.K.; Chern, M.K.; Kuan, I.C. Subunit fusion of two yeast D-amino acid oxidases enhances their thermostability and resistance to H2O2 (2008), Biotechnol. Lett., 30, 1415-1422.
[Wang 2008b] Wang, S.J.; Yu, C.Y.; Kuan, I.C. Stabilization of native and double D-amino acid oxidases from Rhodosporidium toruloides and Trigonopsis variabilis by immobilization on streptavidin-coated magnetic beads (2008), Biotechnol. Lett., 30, 1973-1981.
[Pollegioni 2007a] Pollegioni, L.; Piubelli, L.; Sacchi, S.; Pilone, M.S.; Molla, G. Physiological functions of D-amino acid oxidases: from yeast to humans (2007), Cell. Mol. Life Sci., 64, 1373-1394.
[Pollegioni 2007b] Pollegioni, L.; Sacchi, S.; Caldinelli, L.; Boselli, A.; Pilone, M.S.; Piubelli, L.; Molla, G. Engineering the properties of D-amino acid oxidases by a rational and a directed evolution approach (2007), Curr. Protein Pept. Sci., 8, 600-618.
[Kuan 2008] Kuan, I.; Liao, R.; Hsieh, H.; Chen, K.; Yu, C. Properties of Rhodotorula gracilis D-amino acid oxidase immobilized on magnetic beads through His-tag (2008), J. Biosci. Bioeng., 105, 110-115.
[Rosini 2008] Rosini, E.; Molla, G.; Rossetti, C.; Pilone, M.S.; Pollegioni, L.; Sacchi, S. A biosensor for all D-amino acids using evolved D-amino acid oxidase (2008), J. Biotechnol., 135, 377-384.
[Caligiuri 2008] Caligiuri, A.; DArrigo, P.; Rosini, E.; Pedrocchi-Fantoni, G.; Tessaro, D.; Molla, G.; Servi, S.; Pollegioni, L. Activity of yeast D-amino acid oxidase on aromatic unnatural amino acids (2008), J. Mol. Catal. B, 50, 93-98.
[Hsieh 2009] Hsieh, H.C.; Kuan, I.C.; Lee, S.L.; Tien, G.Y.; Wang, Y.J.; Yu, C.Y. Stabilization of D-amino acid oxidase from Rhodosporidium toruloides by immobilization onto magnetic nanoparticles (2009), Biotechnol. Lett., 31, 557-563.
[Rosini 2009] Rosini, E.; Pollegioni, L.; Ghisla, S.; Orru, R.; Molla, G. Optimization of D-amino acid oxidase for low substrate concentrations - towards a cancer enzyme therapy (2009), FEBS J., 276, 4921-4932.
[Mueller 2010] Mueller, M.; Kratzer, R.; Schiller, M.; Slavica, A.; Rechberger, G.; Kollroser, M.; Nidetzky, B. The role of Cys108 in Trigonopsis variabilis D-amino acid oxidase examined through chemical oxidation studies and point mutations C108S and C108D (2010), Biochim. Biophys. Acta, 1804, 1483-1491.
[Katane 2010b] Katane, M.; Saitoh, Y.; Seida, Y.; Sekine, M.; Furuchi, T.; Homma, H.; Chem. Biodivers. 7, 1424-1434 (2010) Comparative characterization of three D-aspartate oxidases and one D-amino acid oxidase from Caenorhabditis elegans
[Saam 2010] Saam, J.; Rosini, E.; Molla, G.; Schulten, K.; Pollegioni, L.; Ghisla, S. O2 reactivity of flavoproteins: dynamic access of dioxygen to the active site and role of a H+ relay system in D-amino acid oxidase (2010), J. Biol. Chem., 285, 24439-24446.
[Wong 2010] Wong, K.S.; Fong, W.P.; Tsang, P.W. A single Phe54Tyr substitution improves the catalytic activity and thermostability of Trigonopsis variabilis D-amino acid oxidase (2010), New Biotechnol., 27, 78-84.
[Caldinelli 2010] Caldinelli, L.; Molla, G.; Bracci, L.; Lelli, B.; Pileri, S.; Cappelletti, P.; Sacchi, S.; Pollegioni, L. Effect of ligand binding on human D-amino acid oxidase: implications for the development of new drugs for schizophrenia treatment (2010), Protein Sci., 19, 1500-1512.
[Sacchi 2012] Sacchi, S.; Caldinelli, L.; Cappelletti, P.; Pollegioni, L.; Molla, G. Structure-function relationships in human D-amino acid oxidase (2012), Amino Acids, 43, 1833-1850.
[Komarova 2012] Komarova, N.V.; Golubev, I.V.; Khoronenkova, S.V.; Chubar, T.A.; Tishkov, V.I.; Biochemistry 77, 1181-1189 (2012) Engineering of substrate specificity of D-amino acid oxidase from the yeast Trigonopsis variabilis: directed mutagenesis of Phe258 residue
[Frattini 2011] Frattini, L.F.; Piubelli, L.; Sacchi, S.; Molla, G.; Pollegioni, L. Is rat an appropriate animal model to study the involvement of D-serine catabolism in schizophrenia? Insights from characterization of D-amino acid oxidase (2011), FEBS J., 278, 4362-4373.
[Takahashi 2014] Takahashi, S.; Furukawara, M.; Omae, K.; Tadokoro, N.; Saito, Y.; Abe, K.; Kera, Y. A highly stable d-amino acid oxidase of the thermophilic bacterium Rubrobacter xylanophilus (2014), Appl. Environ. Microbiol., 80, 7219-7229 .
[Liu 2017] Liu, Q.; Chen, L.; Zhang, Z.; Du, B.; Xiao, Y.; Yang, K.; Gong, L.; Wu, L.; Li, X.; He, Y. pH-Dependent enantioselectivity of D-amino acid oxidase in aqueous solution (2017), Sci. Rep., 7, 2994 .
[Trimmer 2017] Trimmer, E.E.; Wanninayake, U.S.; Fitzpatrick, P.F. Mechanistic studies of an amine oxidase derived from D-amino acid oxidase (2017), Biochemistry, 56, 2024-2030 .
[Yasukawa 2018] Yasukawa, K.; Motojima, F.; Ono, A.; Asano, Y. Expansion of the substrate specificity of porcine kidney D-amino acid oxidase for S-stereoselective oxidation of 4-Cl-benzhydrylamine (2018), ChemCatChem, 10, 3500-3505 .
[Rosini 2017] Rosini, E.; Caldinelli, L.; Piubelli, L. Assays of D-amino acid oxidase activity (2017), Front. Mol. Biosci., 4, 102 .
[Murtas 2017] Murtas, G.; Sacchi, S.; Valentino, M.; Pollegioni, L. Biochemical properties of human D-amino acid oxidase (2017), Front. Mol. Biosci., 4, 88 .
[Rachadech 2020] Rachadech, W.; Kato, Y.; Abou El-Magd, R.M.; Shishido, Y.; Kim, S.H.; Sogabe, H.; Maita, N.; Yorita, K.; Fukui, K. P219L substitution in human D-amino acid oxidase impacts the ligand binding and catalytic efficiency (2020), J. Biochem., 168, 557-567 .
[Shimekake 2019] Shimekake, Y.; Furuichi, T.; Abe, K.; Kera, Y.; Takahashi, S. A novel thermostable D-amino acid oxidase of the thermophilic fungus Rasamsonia emersonii strain YA (2019), Sci. Rep., 9, 11948 .